MNXR113292: (2E,6E)-farnesyl-diphosphate diphosphate-lyase (cyclizing, gamma-curcumene-forming)

Reaction: diphosphate (MNXM11) + gamma-curcumene (MNXM5763) = (2E,6E)-farnesyl diphosphate (MNXM1363833)
Mass and charge balanced.
Compounds:
- diphosphate (MNXM11; chebi:33019), HO7P2, charge -3, SMILES [H]OP(=O)([O-])OP(=O)([O-])[O-]
- gamma-curcumene (MNXM5763; chebi:63696), C15H24, charge 0, SMILES CC(C)=CCC[C@@H](C)C1=CC=C(C)CC1
- (2E,6E)-farnesyl diphosphate (MNXM1363833; chebi:175763), C15H25O7P2, charge -3, SMILES CC(C)=CCC/C(C)=C/CC/C(C)=C/COP(=O)([O-])OP(=O)([O-])[O-]
EC numbers: 4.2.3.94 (gamma-curcumene synthase)

The same reaction in each source database:
- KEGG R09894 ((2E,6E)-farnesyl-diphosphate diphosphate-lyase (cyclizing, gamma-curcumene-forming)): trans,trans-Farnesyl diphosphate <=> gamma-Curcumene + Diphosphate
- MetaCyc RXN-10599: (2E,6E)-farnesyl diphosphate => gamma-curcumene + diphosphate
- Rhea 32031: (2E,6E)-farnesyl diphosphate = gamma-curcumene + diphosphate
- ModelSEED rxn16732 ((2E,6E)-farnesyl-diphosphate diphosphate-lyase (cyclizing, gamma-curcumene-forming); R09894; gamma-curcumene synthase): Farnesyldiphosphate = PPi + H+ + gamma-Curcumene
